Compound: [Protein]-L-threonine
KEGG compound C19803

Properties
Formula: C5H8N2O3R2

Reactions
[Protein]-3-O-(N-acetyl-D-glucosaminyl)-L-threonine + H2O <=> [Protein]-L-threonine + N-Acetyl-D-glucosamine (R09673, EC 3.2.1.169)
UDP-N-acetyl-alpha-D-glucosamine + [Protein]-L-threonine <=> UDP + [Protein]-3-O-(N-acetyl-D-glucosaminyl)-L-threonine (R09677, EC 2.4.1.255)
FAD + [Protein]-L-threonine <=> [Protein]-FMN-L-Threonine + AMP (R10613, EC 2.7.1.180)
Dolichyl phosphate D-mannose + [Protein]-L-threonine <=> Dolichyl phosphate + 3-O-(alpha-D-Mannosyl)-L-threonyl-[protein] (R11399, EC 2.4.1.109)
ATP + [Protein]-L-threonine <=> ADP + [Protein]-O-phospho-L-threonine (R13189, EC 2.7.11.35, 2.7.11.38)
[Protein]-L-threonine + [Protein]-L-cysteine <=> [Protein] with 3-methyllanthionine crosslink + H2O (R13368, EC 3.13.2.4)
[Protein]-L-threonine <=> [Protein]-(Z)-2-aminobutenoate + H2O (R13369, EC 3.13.2.4)

Comment
Generic compound in reaction hierarchy

Cross-references
PubChem: 135626270
